Heme A biosynthesis in Dinoroseobacter shibae (strain DSM 16493 / NCIMB 14021 / DFL 12)

Class: Porphyrin-containing compound metabolism

Sub-pathway: heme A from heme O
Step 1 of 1: Heme A synthase, gene ctaA (Dshi_1512), UniProt A8LK55, EC 1.17.99.9
  Fe(II)-heme o + 2 A + H2O => Fe(II)-heme a + 2 AH2 [RHEA:63388]
  Cofactors: heme b
  Location: Cell membrane; Multi-pass membrane protein
  Function: Catalyzes the conversion of heme O to heme A by two successive hydroxylations of the methyl group at C8. The first hydroxylation forms heme I, the second hydroxylation results in an unstable dihydroxymethyl group, which spontaneously dehydrates, resulting in the formyl group of heme A.
  Evidence for the pathway: by sequence model
